gamma-glutamyltransferase
EC 2.3.2.2
Class: Transferases > Acyltransferases > Aminoacyltransferases
Systematic name: (5-L-glutamyl)-peptide:amino-acid 5-glutamyltransferase
Also called: glutamyl transpeptidase; alpha-glutamyl transpeptidase; gamma-glutamyl peptidyltransferase; gamma-glutamyl transpeptidase (ambiguous); gamma-GPT; gamma-GT; gamma-GTP; L-gamma-glutamyl transpeptidase; L-gamma-glutamyltransferase; L-glutamyltransferase; GGT (ambiguous); gamma-glutamyltranspeptidase (ambiguous)

Reaction
* a (5-L-glutamyl)-peptide + an amino acid = a peptide + a 5-L-glutamyl amino acid

Reactions in KEGG
* R-S-Glutathione + H2O <=> R-S-Cysteinylglycine + L-Glutamate (R03916)
* 3-Cyano-L-alanine + L-Glutamate <=> gamma-Glutamyl-beta-cyanoalanine + H2O (R03970)
* 3-Aminopropiononitrile + L-Glutamate <=> gamma-Glutamyl-beta-aminopropiononitrile + H2O (R03971)
* Glutathione + L-Amino acid <=> Cys-Gly + (5-L-Glutamyl)-L-amino acid (R01262)
* (5-L-Glutamyl)-peptide + Taurine <=> Peptide + 5-L-Glutamyl-taurine (R01687)
* Leukotriene C4 + Amino acid <=> Leukotriene D4 + 5-L-Glutamyl amino acid (R03867)
* (5-L-Glutamyl)-peptide + Amino acid <=> Peptide + 5-L-Glutamyl amino acid (R04159)
* (5-L-Glutamyl)-peptide + Se-Methyl-L-selenocysteine <=> Peptide + gamma-Glutamyl-Se-methylselenocysteine (R04935)

Substrates
* (5-L-glutamyl)-peptide; amino acid

Products
* peptide; 5-L-glutamyl amino acid

Pathways
* Taurine and hypotaurine metabolism (map00430)
* Cyanoamino acid metabolism (map00460)
* Glutathione metabolism (map00480)
* Metabolic pathways (map01100)

Comment
* The mammlian enzyme is part of the cell antioxidant defense mechanism. It initiates extracellular glutathione (GSH) breakdown, provides cells with a local cysteine supply and contributes to maintain intracelular GSH levels. The protein also has EC 3.4.19.13 (glutathione hydrolase) activity [3-4]. The enzyme consists of two chains that are created by the proteolytic cleavage of a single precursor polypeptide. The N-terminal L-threonine of the C-terminal subunit functions as the active site for both the cleavage and the hydrolysis reactions [3-4].

Orthologs
* gamma-glutamyltranspeptidase / glutathione hydrolase / leukotriene-C4 hydrolase (GGT1_5, CD224, K18592): human GGT2, GGT1, GGT5; Arabidopsis GGT3, GGT4, GGT1, GGT2
* gamma-glutamyltranspeptidase / glutathione hydrolase (ggt, K00681): human GGT6, GGT1, GGT7, GGT5; budding yeast ECM38; E. coli ggt

History
* EC 2.3.2.2 created 1972, modified 1976, modified 2011

References
* Goore MY and Thompson JF. Gamma-glutamyl transpeptidase from kidney bean fruit. I. Purification and mechanism of action. Biochim Biophys Acta 132:15-26 (1967) PMID:6030345
* Leibach FH and Binkley F. Gamma-glutamyl transferase of swine kidney. Arch Biochem Biophys 127:92-301 (1968) PMID:5698023
* Okada T et al. Crystal structures of gamma-glutamyltranspeptidase from Escherichia coli, a key enzyme in glutathione metabolism, and its reaction intermediate. Proc Natl Acad Sci U S A 103:6471-6 (2006) PMID:16618936
* Boanca G et al. Autoprocessing of Helicobacter pylori gamma-glutamyltranspeptidase leads to the formation of a threonine-threonine catalytic dyad. J Biol Chem 282:534-41 (2007) PMID:17107958
* Wickham S et al. Gamma-glutamyl compounds: substrate specificity of gamma-glutamyl transpeptidase enzymes. Anal Biochem 414:208-14 (2011) PMID:21447318
